A biosynthetic gene cluster
Organism: Streptomyces sp. K01-0509 (NCBI taxon 1238679)
Biosynthetic class: NRPS, Type I; PKS
Locus: JX545234.1
Annotation: completeness unknown, quality questionable.

Genes, in cluster order
gdnV (AFU82605.1; 489 aa, + strand): protein phosphatase. predicted role: other
gdnW (AFU82606.1; 221 aa, - strand): integral membrane protein
gdnX (AFU82607.1; 539 aa, - strand): lysyl tRNA synthetase. domain order LPG_synthase_C
gdnY (AFU82608.1; 253 aa, + strand): 2 component system response regulator. predicted role: regulatory
gdnZ (AFU82609.1; 361 aa, + strand): 2 component system sensor kinase. predicted role: regulatory
gdnA (AFU82610.1; 374 aa, - strand): acyl CoA dehydrogenase. predicted role: biosynthetic, additional; domains Acyl-CoA_dh_N, Acyl-CoA_dh_M, Acyl-CoA_dh_1
gdnB (AFU82611.1; 392 aa, - strand): seryl tRNA synthetase
gdnC (AFU82612.1; 80 aa, - strand): acyl carrier protein. predicted role: biosynthetic, additional; domain order PP-binding
gdnD (AFU82613.1; 289 aa, - strand): 3 hydroxyacyl CoA dehydrogenase. predicted role: biosynthetic, additional
gdnE (AFU82614.1; 2456 aa, + strand): mixed NRPS PKS. predicted role: biosynthetic; domain order AMP-binding - PCP - PKS_KS(Hybrid-KS) - PKS_AT - PKS_DH - PKS_KR - PKS_PP
gdnF (AFU82615.1; 1470 aa, + strand): polyketide synthase. predicted role: biosynthetic; domain order PKS_KS(Hybrid-KS) - PKS_AT - PKS_KR - PKS_PP
gdnG (AFU82616.1; 2099 aa, + strand): polyketide synthase. predicted role: biosynthetic; domain order PKS_KS(Hybrid-KS) - PKS_AT - PKS_DH - PKS_ER - PKS_KR - PKS_PP
gdnH (AFU82617.1; 2015 aa, + strand): polyketide synthase. predicted role: biosynthetic; domain order PKS_KS(Hybrid-KS) - PKS_AT - ACP - Aminotran_3 - Condensation_LCL
gdnI (AFU82618.1; 263 aa, + strand): 2-oxoglutarate dependent oxygenase. predicted role: biosynthetic, additional; domains 2OG-FeII_Oxy
gdnJ (AFU82619.1; 360 aa, + strand): arginine:glycine amidinotransferase
gdnK (AFU82620.1; 575 aa, + strand): carbamoyltransferase. predicted role: biosynthetic, additional; domains Carbam_trans_N
gdnL (AFU82621.1; 322 aa, + strand): hypothetical protein
gdnM (AFU82622.1; 294 aa, - strand): ABC type multidrug transport system, permease component. predicted role: transport
gdnN (AFU82623.1; 252 aa, - strand): ABC type multidrug transport system, permease component. predicted role: transport
gdnO (AFU82624.1; 317 aa, - strand): ABC transporter, ATPase component. predicted role: transport
gdnP (AFU82625.1; 423 aa, + strand): Carbamoylphosphate synthetase large subunit. predicted role: biosynthetic, additional; domains ATP-grasp_3
gdnQ (AFU82626.1; 306 aa, + strand): rRNA methyltransferase
gdnR (AFU82627.1; 416 aa, - strand): carbamoyl phosphate synthetase like protein. predicted role: biosynthetic, additional; domains ATP-grasp_3, Dala_Dala_lig_C
gdnS (AFU82628.1; 220 aa, - strand): 4'-phosphopantetheinyl transferase. predicted role: biosynthetic, additional; domain order ACPS
gdnT (AFU82629.1; 260 aa, - strand): thioesterase. predicted role: biosynthetic, additional; domain order Thioesterase
gdnU (AFU82630.1; 414 aa, + strand): carbamoyl phosphate synthetase like protein

References: PMID 23030602

This cluster makes guadinomine, guadinomine B, guadinomic acid (MIBiG BGC0000998).

Compounds
guadinomine: bioactivity: antibacterial, inhibitor (inhibits type III secretion systems); database ids npatlas:NPA018300
guadinomine B: bioactivity: antibacterial, inhibitor (inhibits type III secretion systems)
guadinomic acid: bioactivity: antibacterial, inhibitor (inhibits type III secretion systems)